Pathway figure: Proposed pathway of ASPE signaling in MDA-MB-231 cells
Paper: Induction of G1-phase cell cycle arrest and apoptosis pathway in MDA-MB-231 human breast cancer cells by sulfated polysaccharide extracted from Laurencia papillosa. Hossam Murad, et al. Cancer Cell Int. 2016;16:39. PMC4881178, F7
Text mining of the figure suggests these Homo sapiens genes: CDK6, CDK4, BAX, CDK2
Text mining of the figure suggests these Mus musculus genes: Cdk6, Cdk4, Bax, Cdk2

Caption: Proposed pathway of ASPE signaling in MDA-MB-231 cells. Diagram indicates: Induction of G1-phase cell cycle arrest and apoptosis in MDA-MB-231 cells. Low dose (10 µg/ml) of ASPE induce G1-phase arrest accompanied by up-regulation of Cip1/p21 and Kip1/p27 and down-regulation of cyclin D, and cyclin E transcripts and their related inhibitors Cdk2, Cdk4, and Cdk6.High dose (50 µg/ml) induce apoptosis in MDA-MB-231 cells and increase the expression of cleaved Caspase-3and Bax, and decrease the anti-apoptosis protein level of Bcl-2. Over-generation of reactive oxygen species ROS was also illustrated. Black triangles indicate up-regulation or down-regulation of gene/protein expression where the amplitude of triangle illustrates the fold change of expression
